Reaction: (S)-3-hydroxydodecanoyl-CoA hydro-lyase
KEGG reaction R04170

Equation
(S)-3-Hydroxydodecanoyl-CoA <=> 2-trans-Dodecenoyl-CoA + H2O

Compounds
H2O (C00001, H2O)
2-trans-Dodecenoyl-CoA (C03221, C33H56N7O17P3S)
(S)-3-Hydroxydodecanoyl-CoA (C05262, C33H58N7O18P3S)

Substrate-product pairs
2-trans-Dodecenoyl-CoA / (S)-3-Hydroxydodecanoyl-CoA (RC01095)

Pathways
Fatty acid elongation (map00062)
Fatty acid degradation (map00071)
Metabolic pathways (map01100)
Fatty acid metabolism (map01212)

Modules
Fatty acid elongation in mitochondria (M00085)
beta-Oxidation (M00087)

Enzymes
enoyl-CoA hydratase (EC 4.2.1.17)
medium-chain-enoyl-CoA hydratase (EC 4.2.1.74)

Orthologs
enoyl-CoA hydratase (paaF, echA, K01692): Arabidopsis ECHIA; E. coli paaF
3-hydroxyacyl-CoA dehydrogenase / enoyl-CoA hydratase / 3-hydroxybutyryl-CoA epimerase (fadJ, K01782): E. coli fadJ
3-hydroxyacyl-CoA dehydrogenase / enoyl-CoA hydratase / 3-hydroxybutyryl-CoA epimerase / enoyl-CoA isomerase (fadB, K01825): E. coli fadB
enoyl-CoA hydratase (ECHS1, K07511): human ECHS1
enoyl-CoA hydratase / 3-hydroxyacyl-CoA dehydrogenase / 3,2-trans-enoyl-CoA isomerase (EHHADH, K07514): human EHHADH
enoyl-CoA hydratase / long-chain 3-hydroxyacyl-CoA dehydrogenase (HADHA, K07515): human HADHA
enoyl-CoA hydratase/3-hydroxyacyl-CoA dehydrogenase (MFP2, K10527): Arabidopsis MFP2, AIM1
enoyl-CoA hydratase (fadB, K13767)

Cross-references
RHEA: 31078
